Compound: [(4S)-4-(5,5-Dimethylcyclohex-1-en-1-yl)-cyclohex-1-en-1-yl]methanol
KEGG compound C22012

Properties:
- Formula: C15H24O
- Exact mass: 220.1827
- Mol weight: 220.35

Reactions:
- (S)-beta-Macrocarpene + Oxygen + [Reduced NADPH---hemoprotein reductase] <=> [(4S)-4-(5,5-Dimethylcyclohex-1-en-1-yl)-cyclohex-1-en-1-yl]methanol + H2O + [Oxidized NADPH---hemoprotein reductase] (R12227, EC 1.14.14.160)
- [(4S)-4-(5,5-Dimethylcyclohex-1-en-1-yl)-cyclohex-1-en-1-yl]methanol + Oxygen + [Reduced NADPH---hemoprotein reductase] <=> (4S)-4-(5,5-Dimethylcyclohex-1-en-1-yl)cyclohex-1-ene-1-carbaldehyde + 2 H2O + [Oxidized NADPH---hemoprotein reductase] (R12228, EC 1.14.14.160)

Cross-references:
- PubChem: 384585072
